2-nonaprenyl-3-methyl-6-methoxy-1,4-benzoquinol (cpd25887) in ModelSEED biochemistry

formula C53H82O3, charge 0, mass 766.0; SMILES COc1cc(O)c(C)c(C/C=C(\C)CC/C=C(\C)CC/C=C(\C)CC/C=C(\C)CC/C=C(\C)CC/C=C(\C)CC/C=C(\C)CC/C=C(\C)CCC=C(C)C)c1O; InChIKey GLNRSJSLTUCXTP-IQSNHBBHSA-N

Synonyms: 2-methoxy-3-methyl-6-all-trans-nonaprenyl-1,4-benzoquinol; 5-methoxy-2-methyl-3-[(2E,6E,10E,14E,18E,22E,26E,30E)-3,7,11,15,19,23,27,31,35-nonamethylhexatriaconta-2,6,10,14,18,22,26,30,34-nonaen-1-yl]benzene-1,4-diol; 6-methoxy-3-methyl-2-all-trans-nonaprenyl-1,4-benzoquinol; 6-methoxy-3-methyl-2-all-trans-nonaprenylhydroquinone; 6-methoxy-3-methyl-2-nonaprenyl-1,4-benzoquinol

MetaCyc CPD-9872; ChEBI 84531

Formed in:
- S-Adenosyl-L-methionine + 2-methoxy-6-all trans-nonaprenyl-2-methoxy-1,4-benzoquinol <=> S-Adenosyl-homocysteine + H+ + 2-nonaprenyl-3-methyl-6-methoxy-1,4-benzoquinol (rxn22111, EC 2.1.1.201)
- NADPH + H+ + 2-nonaprenyl-3-methyl-6-methoxy-1,4-benzoquinone => NADP + 2-nonaprenyl-3-methyl-6-methoxy-1,4-benzoquinol (rxn36792, EC 1.6.5.2)
- NADH + H+ + 2-nonaprenyl-3-methyl-6-methoxy-1,4-benzoquinone => NAD + 2-nonaprenyl-3-methyl-6-methoxy-1,4-benzoquinol (rxn36793, EC 1.6.5.2)
Consumed in:
- NADH + O2 + H+ + 2-nonaprenyl-3-methyl-6-methoxy-1,4-benzoquinol => H2O + NAD + 3-demethylubiquinol-9 (rxn25469, EC 1.14.-.-)
- O2 + 2-nonaprenyl-3-methyl-6-methoxy-1,4-benzoquinol + Donor-H2 <=> H2O + Acceptor + 3-demethylubiquinol-9 (rxn44980)